MNXR103545: 3Alpha-Hydroxysteroid 3-Dehydrogenase (Si-Specific)

Reaction: 2 H(+) + 7alpha-hydroxycholest-4-en-3-one + 2 NADPH = 2 NADP(+) + 5beta-cholestane-3alpha,7alpha-diol
Mass and charge balanced.
Compounds:
- H(+) (MNXM1; mnx:PROTON), H, charge 1, SMILES [H+]
- 7alpha-hydroxycholest-4-en-3-one (MNXM730346; chebi:17899), C27H44O2, charge 0, SMILES CC(C)CCC[C@@H](C)[C@H]1CC[C@H]2[C@@H]3[C@H](O)CC4=CC(=O)CC[C@]4(C)[C@H]3CC[C@]12C
- NADPH (MNXM738702; chebi:57783), C21H26N7O17P3, charge -4, SMILES NC(=O)C1=CN([C@@H]2O[C@H](COP(=O)([O-])OP(=O)([O-])OC[C@H]3O[C@@H](N4C=NC5=C4N=CN=C5N)[C@H](OP(=O)([O-])[O-])[C@@H]3O)[C@@H](O)[C@H]2O)C=CC1
- NADP(+) (MNXM5; chebi:58349), C21H25N7O17P3, charge -3, SMILES NC(=O)C1=CC=C[N+]([C@@H]2O[C@H](COP(=O)([O-])OP(=O)([O-])OC[C@H]3O[C@@H](N4C=NC5=C4N=CN=C5N)[C@H](OP(=O)([O-])[O-])[C@@H]3O)[C@@H](O)[C@H]2O)=C1
- 5beta-cholestane-3alpha,7alpha-diol (MNXM730484; chebi:28047), C27H48O2, charge 0, SMILES CC(C)CCC[C@@H](C)[C@H]1CC[C@H]2[C@@H]3[C@H](O)C[C@@H]4C[C@H](O)CC[C@]4(C)[C@H]3CC[C@]12C

The same reaction in each source database:
- BiGG RE1810M (3Alpha-Hydroxysteroid 3-Dehydrogenase (Si-Specific)): 2 H+ + 2 Nicotinamide adenine dinucleotide phosphate - reduced + 7alpha-Hydroxycholest-4-en-3-one = 2 Nicotinamide adenine dinucleotide phosphate + 3alpha,7alpha-Dihydroxy-5beta-cholestane
- VMH RE1810M: 2 Nicotinamide adenine dinucleotide phosphate + 5beta-cholestane-3alpha,7alpha-diol => 2 h + 2 Nicotinamide adenine dinucleotide phosphate - reduced + 7alpha-hydroxycholest-4-en-3-one
